MNXR180808: phospholipid: diacylglycerol acyltransferase (16:0)

Reaction: 1-octadec-9-enoyl-sn-glycerol 3-phosphate (MNXM145555) + Triacylglycerol (18:1(11Z)/18:1(11Z)/16:0) (MNXM728752) = 1,2-Diacyl-sn-glycerol (1,2-di-(11Z)-octadecenoyl, 18:1(11Z)/18:1(11Z)) (MNXM145577) + 1-(9Z)-octadecenoyl,2-hexadecanoyl-sn-glycerol 3-phosphate (MNXM145698)
Not balanced or not checked.

The same reaction in each source database:
- ModelSEED rxn35049 (phospholipid: diacylglycerol acyltransferase (16:0); R_PLDAGAT18111Z18111Z1602): 1,2-Diacyl-sn-glycerol (1,2-di-(11Z)-octadecenoyl, 18:1(11Z)/18:1(11Z)) + 1-(9Z)-octadecenoyl,2-hexadecanoyl-sn-glycerol 3-phosphate = 1-octadec-9-enoyl-sn-glycerol 3-phosphate + Triacylglycerol (18:1(11Z)/18:1(11Z)/16:0)
